Pathway figure: Wnt signaling pathway
Paper: A Transcriptome Analysis: Various Reasons of Adverse Pregnancy Outcomes Caused by Acute Toxoplasma gondii Infection. Xue Zhou, et al. Front Physiol. 2020;11:115. PMC7042390, F9
Candidate Homo sapiens genes, from OCR of the figure and alias matching: WNT6, WNT4, WNT7A, WNT1, WNT7B, CTNNB1, LRP6, LRP5, RHOA, GSK3B, APC, NLK

Caption: Wnt signaling pathway. Red and green color for genes indicate the upregulation and downregulation, respectively.
